Organism: Streptococcaceae
Source: RegPrecise 3
Regulator type: RNA regulatory element
Genomes: Streptococcus pyogenes M1 GAS (1 genes); Streptococcus pneumoniae TIGR4 (1 genes); Streptococcus agalactiae 2603V/R (1 genes); Streptococcus mutans UA159 (1 genes); Streptococcus uberis 0140J (1 genes); Lactococcus lactis subsp. cremoris SK11 (1 genes); Lactococcus lactis subsp. lactis Il1403 (1 genes); Streptococcus thermophilus CNRZ1066 (1 genes); Streptococcus mitis B6 (1 genes); Streptococcus sanguinis SK36 (1 genes); Streptococcus suis 05ZYH33 (2 genes); Streptococcus gordonii str. Challis substr. CH1 (1 genes); Streptococcus dysgalactiae subsp. equisimilis GGS_124 (1 genes); Streptococcus equi subsp. zooepidemicus MGCS10565 (1 genes); Streptococcus gallolyticus UCN34 (1 genes)

Regulated gene orthologs, most conserved first:
- ileS (Isoleucyl-tRNA synthetase (EC 6.1.1.5)): 15 of 15 genomes (SPy1513, SP_1659, SAG0485, SMU.558, SUB1284, LACR_2056, L0350, str0741, smi_0627, SSA_0661, SSU05_0489, SGO_0681, SDEG_1499, Sez_0602, GALLO_0609)

Regulog: T-box(Ile) - Streptococcaceae
Biological process: Amino acid metabolism
Effector: Ile-tRNA
Regulator family: RF00230
